Organism: Homo sapiens
Source: OmniPath curated transcription factor targets

Targets, with the resources that list them (1):
- PLB1 (phospholipase B1): CollecTRI, TRRUST; PMID 9809417

Transcription factor: HIRA (histone cell cycle regulator)
